Pathway figure: Model of USMB-triggered enhancement of flotillin-dependent fluid-phase internalization
Paper: Targeted enhancement of flotillin-dependent endocytosis augments cellular uptake and impact of cytotoxic drugs. Farnaz Fekri, et al. Sci Rep. 2019;9:17768. PMC6882852, F8
Automatic matches of the figure's words to Homo sapiens gene names (unchecked): ZDHHC5, FYN, MB

Caption: Model of USMB-triggered enhancement of flotillin-dependent fluid-phase internalization. Shown is a diagram depicting ultrasound (US) and microbubble (MB) stimulation, which leads to activation of a signaling pathway involving Fyn and DHHC5, which in turn triggers an increase in flotillin-dependent internalization. This phenomenon elicits an enhancement of fluid-phase internalization, which leads to increased cellular uptake of hydrophilic drugs. In the case of genotoxic drugs such as cisplatin, USMB treatments lead to increased DNA damage and loss of cell viability.
